Organism: Staphylococcus aureus subsp. aureus NCTC 8325
Specific function: Possesses multiple, substituting fibronectin (Fn) binding regions, each capable of conferring adherence to both soluble and immobilized forms of Fn. This confers to S.aureus the ability to invade endothelial cells both in vivo and in vitro, without requiring additional factors, although in a slow and inefficient way through actin rearrangements in host cells. This invasion process is mediated by integrin alpha-5/beta-1. Promotes bacterial attachment to both soluble and immobilized forms of fibrinogen (Fg) by means of a unique binding site localized within the 17 C-terminal residues of the gamma-chain of human Fg. Both plasma proteins (Fn and Fg) function as a bridge between bacterium and host cell. Promotes attachment to immobilized elastin peptides in a dose-dependent and saturable manner. Promotes attachment to both full-length and segments of immobilized human tropoelastin at multiple sites in a dose and pH-dependent manner. Promotes adherence to and aggregation of activated platelets independently of other S.aureus surface molecules. Is a critical mediator implicated in the induction of experimental endocarditis in rats with catheter-induced aortic vegetations, promoting both colonization and persistence of the bacterium into the host.
Domains: Big_8 (PF17961), Gram_pos_anchor (PF00746), SdrG_C_C (PF10425), YSIRK_signal (PF04650), Fn_bind (PF02986)

Associated metabolites:
Elastin

Pathways:
Bacterial invasion of epithelial cells (map05100)

Gene Ontology:
Biological process: pathogenesis; aggregation of unicellular organisms; cell adhesion
Cellular component: extracellular region; cell wall
Molecular function: fibronectin binding; fibrinogen binding

References:
PMID 15234962, PMID 2521391, PMID 9286974, PMID 10788510, PMID 11736995, PMID 11717293, PMID 11830639, PMID 14769030, PMID 15216468, PMID 15664942, PMID 17021255, PMID 17516661, PMID 17302800

Protein: Fibronectin-binding protein A (gene FNBA, UniProt P14738, HMDBP13402); also called FnbpA